RHEA:69584: inosine + GMP = guanosine + IMP

Left side:
- inosine: CHEBI:17596; formula C10H12N4O5, charge 0; SMILES OC[C@H]1O[C@@H](n2cnc3c(O)ncnc32)[C@H](O)[C@@H]1O
- GMP [guanosine 5'-monophosphate(2−)]: CHEBI:58115; formula C10H12N5O8P, charge -2; SMILES Nc1nc2c(ncn2[C@@H]2O[C@H](COP(=O)([O-])[O-])[C@@H](O)[C@H]2O)c(=O)[nH]1
Right side:
- guanosine: CHEBI:16750; formula C10H13N5O5, charge 0; SMILES Nc1nc2c(ncn2[C@@H]2O[C@H](CO)[C@@H](O)[C@H]2O)c(=O)[nH]1
- IMP [IMP(2−)]: CHEBI:58053; formula C10H11N4O8P, charge -2; SMILES O=c1[nH]cnc2c1ncn2[C@@H]1O[C@H](COP(=O)([O-])[O-])[C@@H](O)[C@H]1O
Reaction SMILES (left to right): OC[C@H]1O[C@@H](N2C=NC3=C(O)N=CN=C32)[C@H](O)[C@@H]1O.NC1=NC2=C(N=CN2[C@@H]2O[C@H](COP(=O)([O-])[O-])[C@@H](O)[C@H]2O)C(=O)N1>>NC1=NC2=C(N=CN2[C@@H]2O[C@H](CO)[C@@H](O)[C@H]2O)C(=O)N1.O=C1NC=NC2=C1N=CN2[C@@H]1O[C@H](COP(=O)([O-])[O-])[C@@H](O)[C@H]1O
Status: approved, chemically balanced.

Enzymes curated in Swiss-Prot (8 proteins, 8 organisms):
- Bos taurus (Bovine): NT5C2, Cytosolic purine 5'-nucleotidase (O46411; experimental; PMID:8031149, PMID:9371705)
- Homo sapiens (Human): NT5C2, Cytosolic purine 5'-nucleotidase (P49902; experimental; PMID:1659319, PMID:9371705)
- Gallus gallus (Chicken): NT5C2, Cytosolic purine 5'-nucleotidase (Q5ZIZ4; by similarity)
- Mus musculus (Mouse): Nt5c2, Cytosolic purine 5'-nucleotidase (Q3V1L4; by similarity)
- Pongo abelii (Sumatran orangutan) (Pongo pygmaeus abelii): NT5C2, Cytosolic purine 5'-nucleotidase (Q5RA22; by similarity)
- Rattus norvegicus (Rat): Nt5c2, Cytosolic purine 5'-nucleotidase (D3ZMY7; by similarity)
- Xenopus laevis (African clawed frog): nt5c2, Cytosolic purine 5'-nucleotidase (Q6DKB0; by similarity)
- Xenopus tropicalis (Western clawed frog) (Silurana tropicalis): nt5c2, Cytosolic purine 5'-nucleotidase (Q5EBF1; by similarity)

Literature: PMID:9371705, PMID:8031149, PMID:1659319
